# Gbx2 (gastrulation brain homeobox 2)

Organism: Mus musculus
Source: TRRUST v2
Content: regulatory links found by sentence-based text mining and checked by hand

Activated targets (2):
- Robo1 (roundabout guidance receptor 1): PMID 23136391
- Shh (sonic hedgehog signaling molecule): PMID 19244520

Repressed targets (3):
- Lhx9 (LIM homeobox protein 9): PMID 23136391
- Lmo3 (LIM domain only 3): PMID 23136391
- Otx2 (orthodenticle homeobox 2): PMID 22566684, 11124114
